A biochemical reaction

## Equation
Androsta-1,4-diene-3,17-dione + 2 Reduced ferredoxin + 2 H+ + Oxygen <=> 9alpha-Hydroxyandrosta-1,4-diene-3,17-dione + 2 Oxidized ferredoxin + H2O

## Compounds
H2O (C00001, H2O)
Oxygen (C00007, O2)
H+ (C00080, H)
Reduced ferredoxin (C00138)
Oxidized ferredoxin (C00139)
9alpha-Hydroxyandrosta-1,4-diene-3,17-dione (C14909, C19H24O3)
Androsta-1,4-diene-3,17-dione (C20144, C19H24O2)

## Substrate-product pairs
9alpha-Hydroxyandrosta-1,4-diene-3,17-dione / Androsta-1,4-diene-3,17-dione (RC02691)

## Pathways
Steroid degradation (map00984)
Metabolic pathways (map01100)
Microbial metabolism in diverse environments (map01120)

Name of this reaction: androsta-1,4-diene-3,17-dione,[reduced ferredoxin]:oxygen oxidoreductase (9alpha-hydroxylating)
KEGG reaction R09860

## Enzymes
3-ketosteroid 9alpha-monooxygenase (EC 1.14.15.30)

## Orthologs
3-ketosteroid 9alpha-monooxygenase subunit A (kshA, K15982)
3-ketosteroid 9alpha-monooxygenase subunit B (kshB, K15983)

## Comment
subsequently R09885

## Cross-references
RHEA: 32202
